Pathway figure: PEDF and its roles in physiological and pathological conditions: implication in diabetic and hypoxia-induced angiogenic diseases
Paper: PEDF and its roles in physiological and pathological conditions: implication in diabetic and hypoxia-induced angiogenic diseases. Xuemin He, et al. Clin Sci (Lond). 2015 Jun 1;128(Pt 11):805-823. PMC4557399, F2

Caption: (A) Transcriptional regulation of human SERPINF1/rodent Serpinf1. Six RAREs are located at −1000 to −1 bp of the SERPINF1/Serpinf1 promoter region. In the presence of ATRA, RAR/RXR heterodimers bind to RAREs, dissociate from NCoR1, and recruit co-activators to activate SERPINF1/Serpinf1 transcription. In the absence of agonists, RAR/RXR heterodimers associate with NCoR1, which suppresses SERPINF1/Serpinf1 transcription. At least one ER-binding site is located at −864/+63 bp of the SERPINF1 promoter. Oestrogens induce ERs to form either heterodimers or homodimers to bind to the ER-binding site, triggering/suppressing SERPINF1 transcription depending on cell types and tissues. In addition, at least one GRE is found at −1721/+38 bp of the SERPINF1/Serpinf1 promoter. GCs bind to GRs and promote GR nuclear translocation, which then initiates SERPINF1/Serpinf1 transcription via the promoter region GRE. Three micropthalmia-associated transcription factor (MITF)-binding regions are identified within the first intron of the SERPINF1 gene. MITF binds to the MITF-binding sites and up-regulates the transcription of SERPINF1. (B) Down-regulation of PEDF by hypoxia. Under hypoxic conditions, expression and activities of MMP-2/9 are increased, which promote the degradation of PEDF protein. In addition, a HIF-1-independent pathway to degrade PEDF was also reported. Hypoxia stimulates the autophagosome to down-regulate PEDF levels. Continuous green arrows represent gene transcription activation, whereas broken yellow arrows illustrate either activation or suppression of gene transcription depending on context. GCs, glucocorticoid/glucocorticoid analogues; GR, glucocorticoid receptor; GRE, glucocorticoid response element; NCoR1, nuclear receptor co-repressor 1.
